Xylan degradation in Cellvibrio japonicus (strain Ueda107) (Pseudomonas fluorescens subsp. cellulosa)

Class: Glycan degradation

Member: Acetylxylan esterase / glucomannan deacetylase, gene axe2C (CJA_0450), UniProt B3PIB0, EC 3.1.1.-, 3.1.1.72
  Deacetylation of xylans and xylo-oligosaccharides. PMID:19338387
  Location: Cell membrane; Lipid-anchor
  Evidence for the pathway: experimental (PMID:19338387)
Member: Acetylxylan esterase / glucomannan deacetylase, gene ce2C (CJA_3103), UniProt B3PDE5, EC 3.1.1.-, 3.1.1.72
  Deacetylation of xylans and xylo-oligosaccharides. PMID:19338387
  Location: Secreted
  Function: Involved in the degradation of plant cell wall polysaccharides. Catalyzes the deacetylation of acetylated birchwood xylan and glucomannan, with a large preference for the latter, and of the synthetic substrate 4-nitrophenyl acetate (4-NPAc).
  Evidence for the pathway: experimental (PMID:19338387)
Member: Endo-1,4-beta-xylanase A, gene xynA (CJA_2471), UniProt P14768, EC 3.2.1.8
  Endohydrolysis of (1->4)-beta-D-xylosidic linkages in xylans.
